MNXR198193: leucocyanidin,2-oxoglutarate:oxygen oxidoreductase

Reaction: 2-oxoglutarate + (2R,3S,4S)-leucocyanidin + O2 = IdB 1027 + CO2 + H(+) + succinate + 2 H2O
Mass and charge balanced.
EC numbers: 1.14.11.-; 1.14.11.19 (Transferred entry: 1.14.20.4)

The same reaction in each source database:
- ModelSEED rxn03411 (leucocyanidin,2-oxoglutarate:oxygen oxidoreductase; Anthocyanidin synthase; Leucoanthocyanidin dioxygenase; Leucocyanidin oxygenase; R05036): O2 + 2-Oxoglutarate + Resivit = 2 H2O + CO2 + Succinate + IdB 1027
